Subunit: NBN
Organism: Homo sapiens

Complexes listed under this subunit:
- NBN x7, TERF2 x7 [PDB; PDB:5wqd]